Glycan: Pseudomonas aeruginosa immunotype 1 O-antigen
KEGG glycan G03246
Also called: (GalANAc3Ac6N)1 (GalANFormyl6N)1 (LRha)1 (QuiNAc)1 (*)2

Properties
Composition: (GalANAc3Ac6N)1 (GalANFormyl6N)1 (LRha)1 (QuiNAc)1 (*)2

Cross-references
CCSD
GlyTouCan: G05732XR
JCGGDB: JCGG-STR025017

References
Bystrova OV et al. Structural studies on the core and the O-polysaccharide repeating unit of Pseudomonas aeruginosa immunotype 1 lipopolysaccharide. Eur J Biochem 269:2194-203 (2002) PMID:11985598
Stanislavsky ES et al. Saccharides of seven Pseudomonas aeruginosa immunotypes. FEMS Microbiol Immunol 1:245-51 (1989) PMID:2483524
